TRPV4 activation regulates matrix remodeling and activates pro-fibrotic pathways
Integration of cAMP and TRPV4 Signaling to Optimize Collagen Remodeling for Management of Fibrosis. Connie Di Raimo, et al. Cells. 2026 Jan;15(1). PMC12785372, F5

TRPV4 activation regulates matrix remodeling and activates pro-fibrotic pathways. TRPV4 activation can regulate matrix remodeling through TGF-β1 or independently. TRPV4 regulates mechanosensitive transcription factors YAP/TAZ, MRTF-A, matrix synthesis and turnover, focal adhesion stability, EMT, microRNA inhibition of β1 integrin cytoskeletal polymerization, and contractility. Adapted from Ji and McCulloch, 2021 [244]. The interaction between PI3K and TRPV4 is denoted by a dashed arrow, as it has not been defined by supported data

Automatic matches of the figure's words to Homo sapiens gene names (unchecked): TRPV4, RHO, NOX4, TIMP2, COL1A1, COL1A2
